A lipid-related gene of Homo sapiens (LIPID MAPS Proteome Database).

EC Number: 2.7.1.107
Summary: Diacylglycerol kinases are thought to be involved mainly in the regeneration of phosphatidylinositol (PI) from diacylglycerol in the PI-cycle during cell signal transduction. When expressed in mammalian cells, DGK-epsilon shows specificity for arachidonyl-containing diacylglycerol. DGK-epsilon is expressed predominantly in testis. [provided by RefSeq, Jul 2008]
Catalytic Activity: ATP + 1,2-diacyl-sn-glycerol = ADP + 1,2- diacyl-sn-glycerol 3-phosphate.
Similarity: Belongs to the eukaryotic diacylglycerol kinase family.
Similarity: Contains 1 DAGKc domain.
Similarity: Contains 2 phorbol-ester/DAG-type zinc fingers.
KEGG pathways: Glycerolipid metabolism; Glycerophospholipid metabolism; Metabolic pathways
Reactome pathways: GPCR downstream signaling
GO function: ATP binding (IEA); diacylglycerol kinase activity (IEA); NAD+ kinase activity (IEA)
GO process: intracellular signal transduction (IEA); protein kinase C-activating G-protein coupled receptor signaling pathway (IEA)
Domains: ATP-NAD kinase-like domain; Diacylglycerol kinase, accessory domain; Diacylglycerol kinase, catalytic domain; Protein kinase C-like, phorbol ester/diacylglycerol-binding domain

This is DGKE, diacylglycerol kinase, epsilon 64kDa (Homo sapiens).